Organism: Homo sapiens
Source: DisGeNet, disease

Members (26):
ABCB1, ADD3, ADRA1B, ALOX5AP, BCHE, BCL2L1, CASP3, CCK, CD3D, CRISPLD2, CYP3A5, FOS, GABRR2, LAT, MTOR, NFE2L2, NQO1, P2RX1, PLAT, PON1, PRKCD, RNASE6, SRSF5, ST8SIA1, TGM1, TIMP3

Category: Neurotoxicity Syndromes